Proteostasis, impaired leads to Degeneration of dopaminergic neurons of the nigrostriatal pathway (part 1 of 2)
Key event relationship 905, AOP-Wiki
Upstream event: Proteostasis, impaired
Downstream event: Degeneration of dopaminergic neurons of the nigrostriatal pathway

Taxa (evidence): human (high), rat (high), mice (high)
Life stages: Adult (high)
Sex: Male (high), Female (high)

Part of:
- Inhibition of the mitochondrial complex I of nigro-striatal neurons leads to parkinsonian motor deficits (AOP 3)
- Redox cycling of a chemical by mitochondria leads to degeneration of nigrostriatal dopaminergic neurons (AOP 593)

Description:
One of the critical functions in the long-lived cells such as neurons is the clearing system for the removal of the unfolded proteins. This function is provided by two major systems, the Ubiquitin Proteosome System (UPS) and the Autophagy-Lysosome Pathway (ALP) (Tai HC et al. 2008; Korolchuck VI et al. 2010 and Ravikumar B et al. 2010). Impaired proteostasis with formation of misfolded α-synuclein aggregates deregulates microtubule assembly and stability with reduction in axonal transport and impairment of mithocondrial trafficking and energy supply (Esposito et al. 2007; Chen et al. 2007; Borland et al. 2008; O’Malley 2010; Fujita et al. 2014; Weihofen et al. 2009).
Pathological consequences of these deregulated process include interference with the function of synapses, formation of toxic aggregates of proteins, impaired energy metabolism and turnover of mitochondria and chronic endoplasmic reticulum stress; all eventually leading to degeneration of DA neurons in the nigrostriatal pathway (Fujita et al. 2010, Shulman et al. 2011, Dauer et al. 2003, Orimo et al.2008, Raff et al. 2005; Schwarz 2015).

Evidence collection:
- Revision of AOP3 (Project: NP/EFSA/PREV/2024/02):
Empirical evidence for the KERs was provided through a structured, non-systematic search using a prototypical stressor identified from the literature, i.e. the herbicide paraquat, which is supported by epidemiological evidence and experimental data.
- Not endorsed

Weight of evidence:
The weight of evidence for the relationship between impaired proteostasis and degeneration of dopaminergic neurons of the nigrostriatal pathway is strong. The biological plausibility is based on the knowledge of the physiological cellular process governing the cleaning processes of degradated proteins and organells and on the observations done in genetic and idiopathic forms of Parkinson's disease. Dose and time concordance support a strong response-respose relationships which is also supported by the very well known chronic and progressive behviour of the Parkinson's disease. Although essentiality has been demonstrated in multiple models and lines of evidence, including knockout animals, a single molecular chain of events cannot be established; therefore essentiality for this KEs relationship was considered moderate.

Biological plausibility:
The fact that impaired proteostasis can induce degeneration of DA neurons of the nigrostriatal pathway is well known and based on the understanding of the physiological cellular processes involved in removing degraded/misfolded proteins as they are critical for normal mitochondria and axonal transport. Accumulation of misfolded and/or aggregated α-synuclein and the presence of abnormal mitochondria is a consequence of deregulation of this clearing process, and the Lewy bodies, a pathological hallmark of sporadic PD, stain specifically for proteins associated with UPS (Fornai et al., 2003; Gai et al., 2000; McNaught et al., 2002).
Impaired proteostasis has been described in humans affected by sporadic PD (McNaught et al.; 2001, 2003), and changes induced by excess cellular levels of degraded proteins in nigral dopaminergic neurons cause a progressive decline in lysosome function, i.e. ALP system, contributing to neurodegeneration (Decressac et al. 2013). In this context, the ALP system is likely working in a complementary way, with the UPS being the major cleaning system in the soma and the ALP playing a role at pre-synaptic sites (Friedman et al., 2012). Pathological observations from patients affected by PD and from animal models show an increased number of autophagic vacuoles or autophagic markers (Alvarez-Erviti et al., 2010; Crews et al. 2010). Additional observations support the role of impaired proteostasis in nigrostriatal toxicity such as : several genetic variants of sporadic PD are due to susceptible genes able to participate in or modify proteostasis (Shulman et al. 201, Fornai et al. 2003, Shimura et al. 2000, Leroy et al.1998) and striatal microinfusion of proteasome inhibitors induce selective nigrostriatal toxicity with loss of DA and DA metabolites (DA, DOPAC and HVA) in the striatum, retrograde loss of nigral DA cell and intracytoplasmatic inclusions positive for protein of the UPS (Fornai et al. 2003).
Transgenic overexpression of mutant or wild-type forms of α-synuclein in mice causes neuropathological changes including dystrophic neurites and α-synuclein positive LB-inclusion (Dauer et al. 2003; Masiliah et al. 2000). However, they fail to reproduce specific cell death in the nigrostriatal pathway. In contrast, injection of human α-synuclein expressing viral vectors into the SN of adult rats causes a selective death of dopaminergic neurons and formation of LB inclusions (Dauer et al. 2003; Kirik et al. 2002; Lo Bianco et al. 2002). These effects were observed with adeno-associated virus –mediated expression of A30P α-synuclein and with lentiviral-mediated expression of α-synuclein in rats, mice and non-human primates (Shulman 2010; Kirk et al.2003; Klein et al. 2002; Lo Bianco et al. 2002 and 2004; Lauwerset al. 2003).
Impaired proteostasis and formation of proteins aggregates also affect the axonal transport and mitochondrial trafficking. α-synuclein mutants accumulate in the neuronal soma when overexpressed, reducing the axonal transport (Kim-Han et al. 2011; Saha et al.2004); in addition, overexpressed vesicle-associated α-synuclein binds to the microtubules with a detrimental role on axonal transport (Kim-Han et al. 2011; Yang et al. 2010). Postmortem studies on PD patients are indicative of axonal damage. It appears that axonal changes precede neuronal loss, supporting the idea that axonal impairments are early events in neurodegenerative disorders (Orimo et al. 2005 and 2008, Raff 2002, Braak et al. 2004). These changes, and observation from animals models using the chemical stressor MPTP (Meissner et al. 2003, Serra et al. 2002, Hasbani et al. 2006) are supporting the notion that DA neurons of the nigrostriatal pathway degenerate through a “dying back” axonopathy (Raff et al. 2002). It was demonstrated that axonal degeneration follows an active process distinct from cell body loss in a Wallerian degeneration slow (WldS) mutant mouse transgenic model. In this model, axonal degeneration in a variety of disorders is inhibited. In WldS mice, acute treatment with MPTP (20 mg/kg ip for 7 days) resulted in attenuated nigrostriatal axon degeneration, and attenuated DA loss, but cell bodies were not rescued (Hasbani et al. 2006). Indeed, multiple evidences from genetic and experimental models (particularly using MPTP as a chemical stressor) support an early and critical role of axonal impairment with early occurrence of Lewy neurites preceding Lewy bodies formation and cell death (O’Malley 2010).
In addition, a strong link between mitochondrial dysfunction and PD came from the discovery that mutations in PINK1, α-synuclein, LRRK2, parkin and DJ-1, all linked with genetic causes of PD, can affect mitochondrial function (Rappold et al.2014, O’Malley 2010). Deregulation of mitochondrial dynamics (fission, fusion and movement of mitochondria) can affect neuronal activity and viability and imbalance of mitochondrial dynamics have been reported in experimental models of PD with mutated α-synuclein (Tieu, 2014) or chronic model of primary neuronal cells treated with low concentrations (0.1-1 nM) of rotenone (Arnold et al. 2011). Progression of neuronal changes with formation of Lewy neurites and reduction of mitochondrial movement leading to cell death has been also observed in-vitro in a chronic cell-based model (SH-SY5Y neuroblastoma cell line) treated with Rotenone (50nM for 21 days). In this assay, reduction in mitochondrial movement was associated with a progressive damage, first including formation of Lewy neurites, followed by cell death (Borland et al.2008).

Empirical evidence:
Degeneration of DA neurons of the nigrostriatal pathway, similar to the one observed in PD, have been reproduced in human and experimental animal models following exposure to MPTP (Dauer 2003; Kitamura et al. 2000; Meissner et al. 2003; Serra et al. 2002; Langston et al. 1983; Rose et al. 1993; Irwin et al. 1993; Forno et al. 1993; Ovadia et al. 1995; Porras et al. 2012 ) and in animals following administration of rotenone through multiple routes of exposure (Betarbet et al. 2000 and 2006, Fleming et al.2004, Schmidt et al. 2002, Inden et al.2007, Saravanan et al. 2005, Sherer et al. 2003; Pan-Montojo et al. 2010 and Johnson et al. 2015). This indicates that both chemicals can be used as a tool compound for experimental investigations on PD and exploring the key event relationship between impaired proteostasis and degeneration of DA neurons of nigrostriatal pathway. Also, similar to PD, susceptibility to MPTP increases with age in both non-human primates and mice (Rose et al.1993, Irwin et al. 1993, Ovadia et al. 1995). It should be noted that the upstream key event includes multiple pathological events, eventually leading to the downstream key event. As it is difficult to assess real time changes for a series of complex and dynamic events in a single experiment, most of the empirical supporting evidences are performed by exploring single factors (e.g. impairment of ALP or UPS or axonal transports) and their role in the degeneration of DA neurons. A selection of studies supporting the empirical evidence is reported below.
Empirical support using MPTP/MPP+
- Inhibition of the UPS was observed following continuous infusion of MPTP at 1, mg/kg/day for 28 days in mice. A dose related decrease in the enzyme activity of the UPS was observed and this effect was associated with a dose-related decrease of TH positive terminals (densitometry analysis) in the dorsal and ventral striatum. This effect was accompanied by a dose-related cell loss in the SN (counting of TH positive cells) at 5 and 30 mg/kg/day. At 30 mg/kg/day the authors reported cytoplasmic inclusions positively staining for ubiquitin and α-synuclein in neurons of the SN (and locus coeruleus). In the same experiment, acute administration of MPTP (single injection of 30 mg/kg/ or 4 separate injections of 20 mg/kg) induced a transient inhibition of the UPS activity, neuronal loss but no intracytoplasmatic inclusions, indicating that a continuous infusion is necessary to induce permanent inhibition and pathological changes similar to the one observed in PD (Fornai et al. 2005).
- In mice lacking α-synuclein, continuous infusion of up to 30 mg/kg/day for 28 days of MPTP neuronal cell death and behavioral symptoms were almost alleviated (Fornai et al. 2005, Dauer et al. 2002).
- Administration of MPTP to mice (30 mg/kg/day ip for 5 days) produced autophagosome (AP) accumulation (increase in LC3II) and dopaminergic cell death which was preceded by a decrease in the amount of lysosomes in DA neurons. MPTP also induced mitochondrial- derived ROS and permeabilization of the lysosomal membrane. This resulted in a decrease in Lamp 1 lysosome structural protein and accumulation of undegraded AP and release of lysosomal enzymes into the cytosol. The effect observed in-vivo was quantitatively confirmed in-vitro (human neuroblastoma cell line BEM17(M17EV)). MPP+ was tested in-vitro at the concentrations of 0.25 to 2.5 µM and induced a concentration- related decrease in Lamp1, increase in LC3II, increase in cell death and decrease in lysotracker. In the same in-vitro system, MPP+ also induced lysosome membrane permeabilization. In the same experiment, induction of lysosome biogenesis by the autophagy-enhancer compound rapamycin attenuated the dopaminergic neurodegeneration, both in vitro and in vivo, by restoring lysosomal levels (Dehay et al. 2010).
- In an in-vitro microchamber that allowed specific exposure of neuritis of murine mesencephalic neurons, treatment with 1 to 5 µM of MPP+ induced impairment of mitochondrial transport, neurite degeneration (degeneration of proximal dendrites) and autophagy, before cell death (Kim-Han et al. 2011). The number of TH positive cell bodies and neurites was reduced at 1 µM, and axonal fragmentation and LC3 dots increased while tubulin density decreased (Kim-Han et al. 2011).
- Mice treated with MPTP at 20mg/kg/day ip for 5 days showed loss of DA neurons in SN which was attenuated by the pharmacological block of mitochondrial fission protein Drp1. Drp 1 blockade also promoted mitochondrial fusion and enhanced the release of DA from the striatal terminals in a PINK1 knockout model showing a defective DA release (Rappold et al. 2014; Tieu et al. 2014).
- In differentiated (d6) LUHMENS cell system stably expressing eGFP/mito-tRFP, treatement with MPP+ (5µM) for 24 hours revealed a reuction in the total number of mitochondria in neuritis and a significant reduction in velocity. Partial protection from MPP+ dependent mitochondrial immobilization in neuritis as well as from drop in mitochondria numbers in neuritis was detects following co-treatment with the anti-oxidant Vitamin C (Schildknecht et al. 2013)
Proteasome inhibitors
- Intracerebral microinfusion of proteasome inhibitors (lactacystein or epoxomycin at , 100 and 1000 µM) induced loss of TH and DAT immunostaining and decrease in DA and DOPAC in DA terminals in the striatum and loss of nigral cells in SN (counting of TH positive cells). Formation of cell inclusions (positively immunostained for α-synuclein and ubiquitin) and apoptosis were observed after treatment with proteasome inhibitors (0.1 to 50 µM) in an in-vitro system (PC 12 cells). The concentration response curve for apoptosis was shifted to the right compared to the concentration response curve for cellular inclusions indicating that inclusions occurred earlier and independently of cell death. A maximum effect was reached between 1 and 10 µM (Fornai et al.2003).
Empirical support using Rotenone
- Administration of rotenone, via osmotic mini pumps implanted to rats (3 mg/kg/day for 7 days) induced decrease of TH in substantia nigra and striatum and decrease in α-synuclein, in its native form, in substantia nigra and striatum, while monoubiquitinated alpha-synuclein increased in the same regions. Valproic acid (VPA) treatment (effective inhibitor of histone deacetylases) significantly counteracted the death of nigral neurons and the 50% drop of striatal dopamine levels caused by rotenone administration.VPA treatment also counteracted both type of α-synuclein alterations. Furthermore, monoubiquitinated alpha-synuclein increased its localization in nuclei isolated from substantia nigra of rotenone-treated rats, an effect also prevented by VPA treatment. Nuclear localization of alpha-synuclein has been recently described in some models of PD and its neurodegenerative effect has been ascribed to histone acetylation inhibition (Monti et al. 2010).
- Chronic oral administration of rotenone at 30mg/kg/day in mice produced neuronal loss and degeneration of TH positive terminals in the striatum accompanied by an increase in α-synuclein, ubiquinated proteins and decrease in proteaosomal activity. Concomitant treatment with 4-PBA (a chemical chaperone able to reverse the mislocalization and/or aggregation of proteins) inhibited rotenone-induced neuronal death and decreased protein level of α-synuclein (Inden et al. 2007).
- Treatment of Lewis rat with 2 mg/kg/day of rotenone, administered sc for 8 weeks impaired autophagic flux, induced lysosomal dysfunction and degeneration of DA neurons (decrease in number of TH positive cells and decrease in density of TH positive fibers ) in SNpc . The effect of rotenone was paralleled by an increase in LC3 immunopositive dots and upregulation of the LC3II in DA neurons. A concomitant effect was observed and characterized by a decrease in LAMP2 and catepsin immunodots with a diffuse morphological pattern, possibly indicative of decreased lysosomal membrane integrity and leaking to cytosol. In-vitro (PC12 cells) at 500 nM, rotenone also induced increases in α-synuclein, microtubule associated protein 1, light chain 3-II, Beclin 1, p62, increased lysosome permeability and induced cell death. In PC12 cell, the concomitant treatment with trehalose (autophagic inducer) attenuated the rotenone-induced cell death while in-vivo trehalose treatment decreased the rotenone-induced dopaminergic neurons loss (Wu et al. 2015).
- Rotenone LD50 of 10 nM in differentiated SH-SY5Y cells decreased autophagic flux at both 2 and 24h. Up-regulation of autophagy by rapamycin protected against cell death while inhibition of autophagy by 3-methyladenine exacerbated cell death (Giordano et al. 2014)
- Treatment of embryonic midbrain neuronal cells with 0.1 to 10 µM rotenone for 30 minutes induces a decrease in polymerized tubulin and increased the number of apoptotic TH+ cells. Similar effects were observed with colchicine treatment, a well-known microtubule-depolyrizing agent and prevented by taxol, a well-known microtubule –stabilizing agent. The effect was considered specific to DA neurons as the effect on apoptosis and cell death was much less evident in GABAergic and glutamatergic neurons (Ren et al. 2005).
Human studies
- Inclusion bodies in DA neurons (ie Lewy bodies), a pathological hallmark for sporadic PD, stains specifically for proteins associated with the UPS (Fornai et al. 2003, Gai et al. 2000, Mcnaught et al. 2002), including α-synuclein, parkin and ubiquitin; possibly indicating that failure of the UP system represents a common step in the pathogenesis of PD and impairment of the proteasome system was found in humans affected by sporadic PD (McNaught et al. 2001, 2003).
- Lysosomal breakdown and autophagosome (AP) accumulation with co-localization of lysosomal markers in Lewy Bodies is reported to occur in PD brain samples where Lewy bodies were strongly immunoreactive for the autophagosome markers (LC3II), (Dehay et al. 2010).
- Postmortem studies on PD patients show axonal pathology that is likely to precede the loss of neuronal bodies In this investigation, TH immunoreactive fibers had almost entirely disappeared with preservation of neuronal bodies (Orimo et al. 2005 and 2008).
- Revision of AOP3 (Project: NP/EFSA/PREV/2024/02):
Large part of the empirical evidence supporting this KEs relationship comes from observational studies conducted in human affected by PD, from in in-vitro and in-vivo studies conducted with the chemical stressors MPTP and rotenone or from experiments conducted with proteasome inhibitors.
With the chemical stressor paraquat, used for the empirical support of this AOP, most of the studies where providing evidence that in the same experiments impaired proteostasis and neuronal degeneration where co-existing. Although different concentrations of paraquat wher used in the in-vitro assays, in-vivo studies where generally conducted at fixed dose though different doses scheduling could have been applied.
Paraquat is an herbicide for which a unique sensitivity of dopaminergic neuronal cells was also observed (Brooks et al., 1999; McCormack et al., 2002; Uversky, 2004). Similarly to MPTP and Rotenone, also in paraquat treated mice, an up regulation and aggregation of a synuclein and inhibition of the proteosomal pathway was demonstrated in DA neurons in SN (Manning-Bog et al., 2002; Wills et al., 2012). Additionally, paraquat is able to reduce proteosomal function in DJ-I de!cient mice with an impaired clearance of altered proteins (Yang et al., 2007). Paraquat is clearly more toxic in aged animal or when co-administered with the fungicide maneb (McCormack et al., 2002; Thiruchelvam et al., 2003). Duration of treatment could also impact neuronal loss (Ossowska et al., 2005).
Human evidences
- Human data from PD patients are indicative of an overall inhibition of axonal autophagy with an increased level of mTor (a major protein involved in autophagy) which was accompanied with an impairment to form autophagosome. The observed increase in m TOR levels was of 63% (Willis et al., 2012).
- Inclusion bodies in DA neurons (i.e. Lewy bodies), a pathological hallmark for sporadic PD, stains specifically for proteins associated with the UPS (McNaught et al., 2002; Fornai et al., 2005), including a-synuclein, parkin and ubiquitin; possibly indicating that failure of the UP system represents a common step in the pathogenesis of PD and impairment of the proteasome system was found in humans affected by sporadic PD (McNaught et al., 2001, 2003).
- Lysosomal breakdown and autophagosome (AP) accumulation with co-localisation of lysosomal markers in Lewy Bodies is reported to occur in PD brain samples where Lewy bodies were strongly immunoreactive for the autophagosome markers (LC3II) (Dehay et al., 2010).
- Postmortem studies on PD patients show axonal pathology that is likely to precede the loss of neuronal bodies In this investigation, TH immunoreactive !bres had almost entirely disappeared with preservation of neuronal bodies (Orimo et al., 2005, 2008).
Paraquat
- Paraquat (10 mg/kg i.p. once a week for 3 consecutive weeks) exposure in male mice (control mice and transgenic mice expressing either wild type human a-synuclein or mutant form of the human protein) induced in control mice accumulation of intracellular a-synucleinimmunoreactive deposits in 30% of dopaminergic neurons and decreases by 25–35% the number of TH positive and Nissl-stained neurons in SNpc following stereological evaluation. A protective effect (presence of intracellular protein positive deposits –36% with lack of neurodegeneration) was observed in animal overexpressing the wild as well as a mutated form of a-synuclein. In these animals a concomitant increase of HSP70 chaperone protein was observed (Manning-Bog et al., 2003). Heat shock proteins has been reported to play a protective role against PQ toxicity (Ding and Keller, 2001; Minois et al., 2001) and its increase may represent an adaptive change to high intraneuronal a-synuclein concentrations.
- Weekly i.p. injection of 10 mg/kg of paraquat for 3 weeks in male mice overexpressing asynuclein induced loss of dopaminergic neurons in SNpc and decrease in TH optical density (slight) in the striatum which was accompanied by an increase of intracytoplasmic insoluble asynuclein (Fernagut et al., 2007). (Similar decrease in dopaminergic neurons, without asynuclein accumulation, was observed also in PQ-treated WT animals.)
- Administration of 10 mg/kg i.p. twice a week for 4 weeks to adult Swiss albino mice induced dopaminergic neuronal loss (ca. 40% reduction) in SN (also in FC and hippocampus) which was associated with a decrease in a-synuclein expression (ca. 50% reduction) (increased in hippocampus) and reduction of TH levels (ca. 50% reduction) in SN (and hippocampus) (Mitra et al., 2011). The reduced a-synuclein expression in SN, increased expression in hippocampus, and aggregated forms in FC might correlate with a-synuclein gene polymorphism associated with PQ-mediated neurotoxicity and the differential time frames necessary to initiate neurodegeneration in the different regions.
- In male Wistar rat receiving four i.p. injections, separated by 1 day, of paraquat at 10 mg/kg per day, showed a 50% increase of a-synuclein immunoreactivity and protein level (by Western blot) in SN. The stereological count of TH-positive neurons showed that Nox 1 knockdown animals (stereotaxically injected with a viral constructed expressing Nox 1 or ablated for it) treated with Paraquat, significantly reduced PQ-elicited dopaminergic neuronal loss from 37% in the group treated with vector and PQ to 13% in the Nox 1 KO treated with PQ. Nox 1 knockdown reduced by 37% the PQ-mediated a-synuclein levels, compared to vector plus PQ, as well as a-synuclein aggregation and it was accompanied by a reduction in a-synuclein immunoreactivity and protein level as well as a decrease in a-synuclein aggregation (Cristovao et al., 2012).
- Proteasome activity was investigated in dopaminergic SH-SY5Y cells treated with paraquat. Results showed that at a concentration of paraquat that reduced viability by about 60% at 48 h (0.5 mM) loss of proteasome activity occurred. Furthermore, paraquat-treated cells showed decreased protein levels of proteasome 19S subunits, but not 20S alpha or beta subunits, suggesting that the effects observed were not the result of general cytotoxicity. Paraquat also increased levels of alpha-synuclein and ubiquitinated proteins, suggesting that paraquat-induced proteasome dysfunction leads to aberrant protein accumulation (Yang et al., 2007).
- Low concentration of paraquat (10 lM) induced autophagy in human neuroblastoma cells line (SH-SY5Y). Paraquat induced autophagic vacuoles (AV) and recruitment of LC3-GFP fusion protein to AV. Finally, cell death with hallmarks of apoptosis was observed. Paraquat also increased long-lived protein degradation which was blocked by the autophagy inhibitor 3- methyladenine (3-MA). While caspase inhibition retarded cell death, autophagy inhibition accelerated the apoptotic cell death induced by paraquat (Gonzalez-Polo et al., 2007).
- SH-SY5Y cell transfected with DJ-1-speci!c siRNA and exposed to paraquat showed additive effect on apoptotic cell death, inhibition of the cytoplasmic accumulation of autophagic vacuoles as well as recruitment of LC3 fusion protein to the vacuoles. The effect was time and dose related (25–500 uM) (Gonzalez-Polo et al., 2009). Apoptotic cell death was accelerated by treatment with the autophagy inhibitor 3-methyladenine (3-MA). Findings suggest an active role for DJ-1 in the autophagic response produced by Paraquat, providing evidence for the role of PD-related proteins in the autophagic degradation pathway.
- Paraquat (500 lM) triggers endoplasmic reticulum stress and cell death (70% reduction in cell survival) and inhibits proteosomal activity (60–70% reduction) in a rat N27 mesencephalic dopaminergic cells system (Shankar et al., 2008).
- Males C57BL/6NCrlVr mice received i.p. injections of 10 mg/kg of paraquat twice a week for 4 weeks showed a decrease in TH+ neurons of approximately 43%. This was accompanied by: increased of 133% of a-synuclein, increased by 13% (not statistically significant) in 19S proteasome function and decrease of 5% 20S proteasome function (not stat significant), increase by 43% in mTOR (autophagy inhibitor), increase by 81% of beclin-1 (autophagy inducer) and increase in Atg12 of 36% (Su et al., 2015).
- Not endorsed

Uncertainties and inconsistencies:
- MPTP can induce damage to nigrostriatal neurons without formation of Lewy bodies (hall mark of PD). Acutely intoxicated humans and primates with MPTP lack LB-like formation (Dauer et al. 2003; Forno et al. 1986, 1993). Similarly, discontinuous administration of rotenone, even at high doses, damages the basal ganglia but produce no inclusions (Heikkila et al. 1985; Ferrante et al. 1997, Lapontine 2004). To reproduce the formation of neuronal inclusions, continuous infusion of MPTP or rotenone is necessary.
- Acute intoxication with rotenone seems to spare dopaminergic neurons (Dauer et al 2003, Ferrante 1997). In addition, in rats chronically infused with rotenone showed a reduction in striatal DARPP-32-positive, cholinergic and NADPH diaphorase-positive neurons (Hoglinger et al. 2003) or in other brain regions. These results would suggest that Rotenone can induce a more widespread neurotoxicity (Aguilar et al. 2015).
- The vulnerability of the dopaminergic pathway still remains circumstantial. The selectivity of MPP+ for dopaminergic neurons is due to its selective uptake via dopamine transporter (DAT), which terminates the synaptic actions of dopamine (Javitch et al. 1985, Pifl et al. 1993, Gainetdinov et al.1997, Hirata et al. 2008). Selectivity of rotenone for dopaminergic neurons is not fully understood (Hirata 2008).
- Transgenic overexpression of α-synuclein induces neurotoxicity (ie neuronal atrophy, distrophic neuritis, astrocytosis and LB-like formation). However they fail to cause death of dopaminergic neurons. Nevertheless, injection of the human protein or mutated form expressing viral vectors into the SN, are able to induce all the pathological changes characteristic of PD. This discrepancy could be due to the higher expression of α-synuclein in the viral vector model or because in these models, α-synuclein overexpression would occur suddenly in adult animals (Dauer et al. 2003). In addition, transgenic expression of C-terminal truncated α-synuclein also leads to motor symptoms but neuronal degeneration is not reported (Halls et al. 2015).
- There is conflicting literature on whether increased autophagy would be protective or enhances damage. Similarly, a conflicting literature exists on extent of inhibition or activation of different protein degradation system in PD and a clear threshold of onset is unknown (Fornai et al. 2005).
- Several mechanisms may affect the axonal transport in neurons showing swelling of neurites positive for α-synuclein. These include e.g. ROS production, lysosome and mitochondria membranes depolarization, increased permeability and microtubule depolymerization (Kim-Ham et al.2011, Borland et al.2008, Choi et al.2008). As both MPTP and rotenone could directly trigger these effects, a clear mechanistic understanding leading to cell death is difficult to identify (Aguilar et al. 2015).
- Different features of imbalanced proteostasis can trigger one another (e.g. disturbed protein degradation, pathological protein aggregation, microtubule dysfunction); and each of them can lead to cell death. Therefore, the “single” triggering event triggering axonal degeneration or neuronal death is not known. For instance, for α-synuclein aggregation, it is not clear whether this causes death because some vital function of neurons is lost, or whether some protein increases e.g. because of inhibited chaperone-mediate autophagy (Kaushik et al. 2008, Cuervo et al. 2014).
- Real-time changes in DA axons are difficult to assess, accounting for the limitation of testing models of structural or trafficking impairment in-vivo.
- Revision of AOP3 (Project: NP/EFSA/PREV/2024/02):
- The ability of paraquat to induce loss of DA neurons in SN in vivo is sometime equivocal. Loss of 60% of DA neurons in SN and 90% of their striatal terminals are reported (Brooks et al., 1999) following repeated treatment with paraquat but less signi!cant evidence, or no evidence, has been reported in later studies (Thiruchelvam et al., 2000; McCormack et al., 2002). No effect of paraquat on dopaminergic neurons has been reported by some authors (Widdowson et al., 1996; Breckenridge et al., 2013; Minnema et al., 2014). However, the applied dose, the treatment scheduling, the route of administration as well as the animal age, species and strain (McCormack et al., 2002; Thiruchelvam et al., 2003; Yin et al., 2011; Jiao et al., 2012; Tieu, 2016) are all important factor to be considered in the evaluation of the
study’s outcome.
- Dopaminergic neurons in SN and VTA seem to have a different susceptibility to the damage induced by paraquat (McCormack et al., 2006). However, whether impaired proteostasis and protein aggregation would cause the selective death of DA neurons in the SN still remain an uncertainties.
- Selectivity of paraquat-induced DA neuronal cell death still remains uncertain. Similar effect on other brain region i.e. frontal cortex and hippocampus) are also affected (Mitra et al., 2011).
- The vulnerability of the dopaminergic pathway still remains circumstantial. Paraquat has been proposed to pass the blood-brain-barrier by mediation of neutral amino acid transportation (Shimizu et al., 2001; McCormack et al., 2003). Accumulation of paraquat in the brain is reported to be age dependent, possibly indicating a role for the blood-brain-barrier permeability (Corasaniti et al., 1991); however, paraquat is not a substrate for dopamine transporter (Richardson et al., 2005), and hence how the toxicant enters into dopaminergic neurons still remain uncertain.